# acrylate reductase
KEGG ortholog K26355
Symbol: ard
EC: 1.3.1.125

[Reactions catalysed]
* Propanoate + NAD+ <=> Acrylic acid + NADH + H+ (R13136)

[Pathways]
* Propanoate metabolism (map00640)
* Metabolic pathways (map01100)

[Functional classification]
* Enzymes > 1. Oxidoreductases > 1.3  Acting on the CH-CH group of donors > 1.3.1  With NAD+ or NADP+ as acceptor > 1.3.1.125  acrylate reductase

[Cross-references]
* COG: COG1902 COG1053

[References]
* Bertsova YV et al. A Novel, NADH-Dependent Acrylate Reductase in Vibrio harveyi. Appl Environ Microbiol 88:e0051922 (2022) doi:10.1128/aem.00519-22
